# KMT2E-OGT-USP7 complex

Organism: Homo sapiens
Source: CORUM
Cell line: HEK293T cells
Purification: anti tag coimmunoprecipitation; molecular sieving; fluorescence microscopy
Reference: PMID 26678539

The MLL5 protein stability is cooperatively regulated by O-GlcNAc transferase (OGT) and ubiquitin-specific protease 7 (USP7).

Subunits (3):
- KMT2E (lysine methyltransferase 2E (inactive)): Inactive histone-lysine N-methyltransferase 2E
- USP7 (ubiquitin specific peptidase 7): Ubiquitin carboxyl-terminal hydrolase 7
- OGT (O-linked N-acetylglucosamine (GlcNAc) transferase): UDP-N-acetylglucosamine--peptide N-acetylglucosaminyltransferase 110 kDa subunit

Functions: nucleus; regulation of DNA-templated transcription; cell cycle; hemopoiesis
Disease: MLL5 protein levels are correlated with expression of OGT and USP7 in primary cervical adenocarcinomas.
